phenanthridone
Homo sapiens, Comparative Toxicogenomics Database, MeSH C040601

Phenanthridone results in decreased expression of mRNA:
- CD83, CD86 (PMID 17579050)
- TXNRD1 (PMID 29416738)

Phenanthridone results in decreased expression of protein:
- CD83, CD86 (PMID 17579050)
- TXNRD1 (PMID 29416738)

Phenanthridone results in increased metabolism of protein:
- KIF18A, KIFC1 (PMID 28209915)

Phenanthridone results in increased expression of protein modified form:
- H2AX (PMID 29416738)

Interactions in context:
- phenanthridone inhibits the reaction [Methylnitronitrosoguanidine results in increased localization of AIFM1 protein] (PMID 15589979)
- [eprenetapopt co-treated with phenanthridone] results in increased cleavage of CASP7 protein (PMID 29416738)
- [eprenetapopt co-treated with phenanthridone] results in increased cleavage of CASP9 protein (PMID 29416738)
- Acetylcysteine inhibits the reaction [phenanthridone results in increased expression of H2AX protein modified form] (PMID 29416738)
- TXNRD1 protein inhibits the reaction [phenanthridone results in increased expression of H2AX protein modified form] (PMID 29416738)
- phenanthridone inhibits the reaction [Lipopolysaccharides results in increased secretion of IL10 protein] (PMID 17579050)
- phenanthridone inhibits the reaction [Lipopolysaccharides results in increased secretion of IL12B protein] (PMID 17579050)
- [eprenetapopt co-treated with phenanthridone] results in increased cleavage of PARP1 protein (PMID 29416738)

Effects on cell and tissue processes:
- [eprenetapopt co-treated with phenanthridone] results in increased negative regulation of oxidoreductase activity, in Mouth, Cell Line, Tumor (PMID 29416738)
- [[eprenetapopt co-treated with phenanthridone] results in increased negative regulation of oxidoreductase activity] which results in decreased thioredoxin-disulfide reductase activity, in Mouth, Cell Line, Tumor (PMID 29416738)
- Acetylcysteine inhibits the reaction [[eprenetapopt co-treated with phenanthridone] results in increased positive regulation of apoptotic DNA fragmentation], in Mouth, Cell Line, Tumor (PMID 29416738)
- benzyloxycarbonylvalyl-alanyl-aspartyl fluoromethyl ketone inhibits the reaction [[eprenetapopt co-treated with phenanthridone] results in increased positive regulation of apoptotic DNA fragmentation], in Mouth, Cell Line, Tumor (PMID 29416738)
- [eprenetapopt co-treated with phenanthridone] results in increased positive regulation of apoptotic DNA fragmentation, in Mouth, Cell Line, Tumor (PMID 29416738)
- TXNRD1 protein inhibits the reaction [[eprenetapopt co-treated with phenanthridone] results in increased positive regulation of apoptotic DNA fragmentation], in Mouth, Cell Line, Tumor (PMID 29416738)
- [[phenanthridone results in increased response to antineoplastic agent] which results in increased susceptibility to eprenetapopt] which results in increased positive regulation of cell death, in Mouth, Cell Line, Tumor (PMID 29416738)
- Acetylcysteine inhibits the reaction [[eprenetapopt co-treated with phenanthridone] results in increased positive regulation of reactive oxygen species biosynthetic process], in Mouth, Cell Line, Tumor (PMID 29416738)
- [eprenetapopt co-treated with phenanthridone] results in increased positive regulation of reactive oxygen species biosynthetic process, in Mouth, Cell Line, Tumor (PMID 29416738)
- TXNRD1 protein inhibits the reaction [[eprenetapopt co-treated with phenanthridone] results in increased positive regulation of reactive oxygen species biosynthetic process], in Mouth, Cell Line, Tumor (PMID 29416738)
- phenanthridone results in increased protein modification process, in Mammary Glands, Human, Cell Line, Tumor (PMID 28209915)
- phenanthridone results in increased protein modification process, in Pancreas, Cell Line, Tumor (PMID 28209915)
- phenanthridone results in increased protein modification process, in Astrocytes, Cell Line, Tumor (PMID 28209915)
- [phenanthridone results in increased protein modification process] which results in increased metabolism of KIF18A protein, in Mammary Glands, Human, Cell Line, Tumor (PMID 28209915)
- [phenanthridone results in increased protein modification process] which results in increased metabolism of KIF18A protein, in A549 Cells (PMID 28209915)
- [phenanthridone results in increased protein modification process] which results in increased metabolism of KIF18A protein, in Pancreas, Cell Line, Tumor (PMID 28209915)
- [phenanthridone results in increased protein modification process] which results in increased metabolism of KIF18A protein, in Astrocytes, Cell Line, Tumor (PMID 28209915)
- [phenanthridone results in increased protein modification process] which results in increased metabolism of KIFC1 protein, in Mammary Glands, Human, Cell Line, Tumor (PMID 28209915)
- [phenanthridone results in increased protein modification process] which results in increased metabolism of KIFC1 protein, in A549 Cells (PMID 28209915)
- [phenanthridone results in increased protein modification process] which results in increased metabolism of KIFC1 protein, in Pancreas, Cell Line, Tumor (PMID 28209915)
- [phenanthridone results in increased protein modification process] which results in increased metabolism of KIFC1 protein, in Astrocytes, Cell Line, Tumor (PMID 28209915)
- phenanthridone results in increased response to antineoplastic agent, in Mouth, Cell Line, Tumor (PMID 29416738)
- [phenanthridone results in increased response to antineoplastic agent] which results in increased susceptibility to eprenetapopt, in Mouth, Cell Line, Tumor (PMID 29416738)
